Type: synthetic organic

Targets:
- 5-HT2A receptor [Htr2a] (antagonist; pKi 8.6; rat; PMID 8114677)
- 5-HT2A receptor [HTR2A] (antagonist; pKi 7.0-7.5; human; PMID 15322733, 8534270)
- 5-HT2B receptor [Htr2b] (antagonist; pKi 7.4; rat; PMID 8450835)
- 5-HT2B receptor [HTR2B] (antagonist; pKi 8.5-8.8; human; PMID 15322733, 15107597, 9459568)
- 5-HT2C receptor [Htr2c] (antagonist, inverse agonist; pKi 9.2; rat; PMID 9282936)
- 5-HT2C receptor [HTR2C] (antagonist, inverse agonist; pKi 8.7-9.3; human; PMID 12527336, 15322733, 15107597)
- 5-HT6 receptor [HTR6] (antagonist; pKi 5.4-5.7; human; PMID 8522988, 9730917, 9284367)
- 5-HT6 receptor [Htr6] (antagonist; pKi 5.1-5.8; rat; PMID 7680751, 9225298, 9730917)
- 5-HT7 receptor [Htr7] (antagonist; pKi 7.6; mouse; PMID 8394987)
- 5-HT7 receptor [HTR7] (antagonist; pKi 7.5-8.2; human; PMID 11414657, 9298538, 8226867, 9720804)
- 5-HT7 receptor [Htr7] (antagonist; pKi 7.7-8.2; rat; PMID 8394362)

Ligand: mesulergine